Pathway figure: Cellular targets of the Tax viral oncoprotein
Paper: Human T-Cell Lymphotropic Virus: A Model of NF-κB-Associated Tumorigenesis. Zhaoxia Qu, et al. Viruses. 2011 Jun;3(6):714-749. PMC3131208, F2
Automatic matches of the figure's words to Homo sapiens gene names (unchecked): CDK6, CDK4, SRF, DLG1, POLB, RANBP1

Caption: Cellular targets of the Tax viral oncoprotein. NF-κB, PI3K/AKT and SRF are well-known for their roles in various cellular functions, particularly cell survival and cell proliferation. The JAK/STAT signaling pathway is activated indirectly through Tax-dependent cytokine induction, while all other signaling molecules/signaling pathways are directly regulated by Tax. SRF: serum response factor.
